Chloridazon: biotransformation pathway (enviPath, EAWAG-SOIL)

Soil metabolism studies were performed with chloridazon and with its two metabolites, B and B-1. Under aerobic conditions in soil chloridazon is primarily degraded to its main metabolite B which contains the pyridazinone ring part of the molecule. This metabolite can account for more than 50 % TAR at the end of the tests evaluated and is considered stable. Whereas the phenyl ring part of chloridazon is microbially attacked, opened and mineralised to CO2 (up to 76 % TAR after 30 days), the pyridazinone ring persists undergoing only negligible ultimate degradation of max. approx. 5 % TAR after 120 days. Bound residues reach a max. of 19 % TAR after 367 days. In aerobic soil metabolism studies conducted with metabolite B, unchanged metabolite B accounted for up to 51 % TAR after 121 days. Apart from insignificant metabolism/ degradation the further fate of metabolite B consists predominantly in the formation of high amounts of bound residues, precisely up to 42 % TAR after 92 days, whereas only small to moderate amounts of metabolite B (max. 14 % TAR after 121 days) are converted into metabolite B-1 by methylation of the pyridazinone nitrogen N-2. This process is obviously reversible as it was shown in a separate metabolism study with metabolite B-1 that a partial conversion from metabolite B-1 back to metabolite B (max. 10.5 % TAR after 120 days ) is possible. The reaction sequence between methylation and demethylation is a well known physiological activity of soil microorganisms. As already described for the metabolite B, beside up to 59 % TAR unchanged metabolite B-1 identified after 120 days, the major portion of metabolite B-1 was also recovered by combustion as non-extractable radioactivity, precisely up to 37 % TAR after 120 days. Ultimate aerobic degradation of both metabolite B and metabolite B-1 is negligible with max. CO2-amounts of approx. 5 % TAR released from each molecule after 120 resp. 121 days of testing. In conclusion, from the results of the metabolism studies performed, the behaviour of chloridazon in soil consists in the formation of one major metabolite, which under aerobic conditions is to a small extent further metabolised, and the extensive formation of bound residues, whereas mineralisation and hence ultimate biodegradation to CO2 is insignificant. Thus chloridazon and its metabolites are considered highly persistent in soil.